The Amphiphilic Nucleic Acids (ANA) Family (TC 1.D.235)

Transporter Classification Database family. Class 1: Channels/Pores; subclass 1.D: Non-Ribosomally Synthesized Channels.

The Amphiphilic Nucleic Acids (ANA) Family Nucleic acid amphiphiles, referring to nucleic acids modified with large hydrophobic groups, have been widely used in programmable bioengineering. Since nucleic acids are intrinsically hydrophilic, the hydrophobic groups endow nucleic acid amphiphiles with unique properties, such as self-assembling, interactions with artificial or biological membranes, and transmembrane transport. The hybridization or target binding capability of an oligonucleotide supplies nucleic acid amphiphiles with excellent programmability. As a result, this type of molecule has attracted attention in academic studies and has potential for further applications. For a comprehensive understanding of nucleic acid amphiphiles, Gubu et al. 2023 reviewed nucleic acid amphiphiles from their molecular design to final applications, in which they summarize the synthetic strategies for nucleic acid amphiphiles and draw attention to their unique properties in different contexts. A summary of the applications of nucleic acid amphiphiles in drug development, bioengineering, and bioanalysis are discussed (Gubu et al. 2023).